2,6-Dihydroxy-N-methylmyosmine
KEGG compound C16151

[Properties]
Formula: C10H12N2O2
Exact mass: 192.0899
Mol weight: 192.21

[Reactions]
2,6-Dihydroxypseudooxynicotine <=> 2,6-Dihydroxy-N-methylmyosmine + H2O (R07947)

[Pathways]
Nicotinate and nicotinamide metabolism (map00760)
Microbial metabolism in diverse environments (map01120)

[Cross-references]
PubChem: 47205461
ChEBI: 80354
J-GLOBAL: J2.798.389H
